lesinurad
organism not stated, Comparative Toxicogenomics Database, MeSH C000593471

Lesinurad results in decreased activity of protein:
- SLCO1C1 (PMID 38761188)
